Relations of Homo sapiens DNAH17-AS1 in Comparative Toxicogenomics Database, through Pathway Commons

DNAH17-AS1 is affected by methotrexate [PMID 24449571].